Organism: Bos taurus
Type: enzyme
EC: 3.1.3.1
General function: Inorganic ion transport and metabolism

Associated metabolites
Magnesium

Protein: Intestinal alkaline phosphatase (gene ALPI, UniProt P19111, BMDBP00467, locus 2q45)